A KEGG ortholog group

Reactions catalysed:
  2-Deoxy-scyllo-inosamine + S-Adenosyl-L-methionine <=> 3-Amino-2,3-dideoxy-scyllo-inosose + L-Methionine + 5'-Deoxyadenosine (R08893)

Pathways:
  Neomycin, kanamycin and gentamicin biosynthesis (map00524)
  Biosynthesis of secondary metabolites (map01110)

Functional classification:
  Enzymes > 1. Oxidoreductases > 1.1  Acting on the CH-OH group of donors > 1.1.99  With unknown physiological acceptors > 1.1.99.38  2-deoxy-scyllo-inosamine dehydrogenase (AdoMet-dependent)

The ortholog described above: 2-deoxy-scyllo-inosamine dehydrogenase (SAM-dependent)
KEGG ortholog K13549
Symbol: btrN
EC: 1.1.99.38

References:
  Kudo F and Eguchi T. Biosynthetic enzymes for the aminoglycosides butirosin and neomycin. Methods Enzymol 459:493-519 (2009) doi:10.1016/S0076-6879(09)04620-5
  Yokoyama K et al. Characterization and mechanistic study of a radical SAM dehydrogenase in the biosynthesis of butirosin. J Am Chem Soc 129:15147-55 (2007) doi:10.1021/ja072481t
